Pathway figure: Regulation of gene expression by carbon dioxide
Paper: Regulation of gene expression by carbon dioxide. Cormac T Taylor, et al. J Physiol. 2011 Feb 15;589(Pt 4):797-803. PMC3060358, Figure 1
Text mining of the figure suggests these Homo sapiens genes: HIF1A, EPAS1, ARNT2, ARNT, HIF3A

Caption: Metazoan cells have evolved to be capable of sensing levels of physiological gasses in the microenvironment through highly conserved pathways in the control of gene expression. Acute O2 and CO2 sensing leads to neuronally mediated changes in processes such as respiratory control and olfactory sensation, respectively. Molecular oxygen (O2) is sensed by prolyl and aspariginyl hydroxylases, which confer oxygen-dependent instability upon the HIF transcription factor. Activation of this pathway in hypoxia leads to the expression of adaptive genes. The sensor for regulation of NF-κB-dependent gene expression in response to changes in CO2 has yet to be defined. However, elevated CO2 leads to repression of the NF-κB pathway and decreased levels of genes which promote innate immunity and inflammation.
